Text mining of the figure suggests these Homo sapiens genes: EIF2A, ATF4, XBP1

Caption: UPR signaling in diseases. Pathophysiological conditions such as hypoxia, elevated levels of fatty acids or cholesterol, oxidative stress, high or low glucose levels, and inflammatory cytokines induce ER stress and activate the UPR chronically. UPR signaling is interconnected with oxidative stress and inflammatory response pathways and involved in a variety of diseases including metabolic disease, inflammatory disease, and cancer. The three arms of the UPR, IRE1α-XBP1s, PERK-eIF2α phosphorylation-ATF4, and ATF6 are important for tumor cell survival and growth under hypoxic conditions. The UPR, IRE1α, and PERK can activate c-JUN N-terminal kinase (JNK) and NFκB to promote inflammation and apoptosis that contribute to inflammation in obesity and pancreatic β-cell death in diabetes. In addition, CHOP production in the PERK pathway exacerbates oxidative stress in diabetic states and atherosclerosis to aggravate the diseases.
Paper: The impact of the unfolded protein response on human disease. Shiyu Wang, et al. J Cell Biol. 2012 Jun 25;197(7):857-867. PMC3384412, F2
Pathway figure: UPR signaling in diseases
